(3S)-hydroxyhexadecanedioyl-CoA (cpd40800) in ModelSEED biochemistry

formula C37H59N7O20P3S, charge -5; SMILES CC(C)(COP(=O)([O-])OP(=O)([O-])OC[C@H]1O[C@@H](n2cnc3c(N)ncnc32)[C@H](O)[C@@H]1OP(=O)([O-])[O-])[C@@H](O)C(=O)NCCC(=O)NCCSC(=O)C[C@@H](O)CCCCCCCCCCCCC(=O)[O-]; InChIKey QNUDSTASHBDCFR-SVVIZOHVSA-I

Synonyms: (3S)-OH-C16:0-DCA-CoA(5-); (3S)-hydroxyhexadecanedioyl-coenzyme A(5-); 3'-phosphoadenosine 5'-{3-[(3R)-4-({3-[(2-{[(3S)-15-carboxy-3-hydroxypentadecananoyl]sulfanyl}ethyl)amino]-3-oxopropyl}amino)-3-hydroxy-2,2-dimethyl-4-oxobutyl] dihydrogen diphosphate}; S-3-hydroxyhexadecanedioyl-CoA(5-)

ChEBI 77080

Formed in:
- H2O + (2E)-hexadecenedioyl-CoA <=> (3S)-hydroxyhexadecanedioyl-CoA (rxn51134)
Consumed in:
- NAD + (3S)-hydroxyhexadecanedioyl-CoA <=> NADH + H+ + 3-oxohexadecanedioyl-CoA (rxn51136)